Serpinb1a: innate immunity interactions
Curated in InnateDB. Organism: Mus musculus.

Complex of 12 interactors (physical association). pull down, B cell, B-lymphoma cell line, PMID 21186367